Organism: Maridesulfovibrio salexigens (strain ATCC 14822 / DSM 2638 / NCIMB 8403 / VKM B-1763) (Desulfovibrio salexigens)

Sub-pathway: (S)-dihydroorotate from bicarbonate
Step 1 of 3: Carbamoyl phosphate synthase small chain, gene carA (Desal_0978), UniProt C6C0A9, EC 6.3.5.5
  hydrogencarbonate + L-glutamine + 2 ATP + H2O = carbamoyl phosphate + L-glutamate + 2 ADP + phosphate + 2 H(+) [RHEA:18633]
  L-glutamine + H2O = L-glutamate + NH4(+) [RHEA:15889]
  Function: Small subunit of the glutamine-dependent carbamoyl phosphate synthetase (CPSase). CPSase catalyzes the formation of carbamoyl phosphate from the ammonia moiety of glutamine, carbonate, and phosphate donated by ATP, constituting the first step of 2 biosynthetic pathways, one leading to arginine and/or urea and the other to pyrimidine nucleotides. The small subunit (glutamine amidotransferase) binds and cleaves glutamine to supply the large subunit with the substrate ammonia.
  Evidence for the pathway: by sequence model

Sub-pathway: orotate from (S)-dihydroorotate (NAD(+) route)
Step 1 of 1: Dihydroorotate dehydrogenase B (NAD(+)), catalytic subunit, gene pyrD (Desal_2157), UniProt C6BW12, EC 1.3.1.14
  (S)-dihydroorotate + NAD(+) = orotate + NADH + H(+) [RHEA:13513]
  Cofactors: FMN
  Location: Cytoplasm
  Function: Catalyzes the conversion of dihydroorotate to orotate with NAD(+) as electron acceptor.

Sub-pathway: UMP from orotate
Step 1 of 2: Orotate phosphoribosyltransferase, gene pyrE (Desal_2166), UniProt C6BW21, EC 2.4.2.10
  orotidine 5'-phosphate + diphosphate = orotate + 5-phospho-alpha-D-ribose 1-diphosphate [RHEA:10380]
  Cofactors: Mg(2+)
  Evidence for the pathway: by sequence model
Step 2 of 2: Orotidine 5'-phosphate decarboxylase, gene pyrF (Desal_2817), UniProt C6BZZ8, EC 4.1.1.23
  orotidine 5'-phosphate + H(+) = UMP + CO2 [RHEA:11596]
  Evidence for the pathway: by sequence model

Pathway: UMP biosynthesis via de novo pathway (pyrimidine metabolism) in Maridesulfovibrio salexigens (strain ATCC 14822 / DSM 2638 / NCIMB 8403 / VKM B-1763) (Desulfovibrio salexigens).
